Pathway figure: Canonical Wnt signalling pathway implicated in diabetic nephropathy
Paper: Bioinformatic Evaluation of Transcriptional Regulation of WNT Pathway Genes with reference to Diabetic Nephropathy. Gareth J. McKay, et al. J Diabetes Res. 2016;2016:7684038. PMC4677197, F1
Candidate Homo sapiens genes, from OCR of the figure and alias matching: CTNNB1, GSK3B, APC
Candidate Mus musculus genes, from OCR of the figure and alias matching: Ctnnb1, Gsk3b, Apc

Caption: The canonical Wnt signalling pathway implicated in diabetic nephropathy. When a WNT ligand binds to the Frizzled (FZD) and the LRP5/6 coreceptors, the Dvl protein is recruited and inhibits the binding of β-catenin, leading to an increase in cytoplasmic β-catenin levels and subsequent activation of downstream signalling targets (a). In the absence of any WNT ligand (b), β-catenin is sequestered by the Axin complex containing such proteins as GSK3-β, APC, CK1, βTrCP, and axin itself. β-catenin is then phosphorylated and ubiquitinated and enters the proteasomal degradation pathway and leading to subsequent repression of downstream signalling targets.
